GFPT1 protein (gene GFPT1, UniProt A8E645, BMDBP02054)

Organism: Bos taurus
Type: enzyme
General function: Cell wall/membrane/envelope biogenesis

Associated metabolites
Sucrose